Protein: RNF7 (ring finger protein 7)
Species: Homo sapiens
Database: PhosphoSitePlus regulatory sites
Protein type: EC 6.3.2.-; Ligase; Motility/polarity/chemotaxis; UBIQUITIN LIGASE; Ubiquitin conjugating system; Ubiquitin ligase
UniProt: Q9UBF6

Modified sites with a known effect (1):
- T10 phosphorylation: DVEDGEEtCALASHS | function: protein degradation | process: cell cycle regulation | note: Phosphorylation of T10 of CKBBP1 is required for efficient degradation of I-kappa-B-alpha and P27/Kip1 | PMID 12748192; 16874460
